Polypeptide chain elongation in Prochlorococcus marinus (strain SARG / CCMP1375 / SS120)

Class: Protein biosynthesis

Member: Elongation factor P, gene efp (Pro_0026), UniProt Q7VEI7
  Location: Cytoplasm
  Function: Involved in peptide bond synthesis. Stimulates efficient translation and peptide-bond synthesis on native or reconstituted 70S ribosomes in vitro. Probably functions indirectly by altering the affinity of the ribosome for aminoacyl-tRNA, thus increasing their reactivity as acceptors for peptidyl transferase.
  Evidence for the pathway: by sequence model
